Lipoate (cpd00541) in ModelSEED biochemistry

formula C8H13O2S2, charge -1, mass 205.0; SMILES O=C([O-])CCCCC1CCSS1; InChIKey AGBQKNBQESQNJD-UHFFFAOYSA-M

Synonyms: Lipoic acid; Thioctic acid; alpha-Lipoic acid

KEGG C00725; BiGG lipoate

Formed in:
- H2O [inside] + ATP [inside] + Lipoate [outside] => ADP [inside] + Phosphate [inside] + H+ [inside] + Lipoate [inside] (rxn05601)
- H+ + Dihydrolipoate + ribose-1-arsenate => Lipoate + Arsenite + Ribose (rxn30882)
Consumed in:
- 5-Aminopentanoate + Lipoate <=> D-Proline + Dihydrolipoate (rxn02029, EC 1.21.4.1, 1.4.1.12)
- ATP + H+ + Lipoate <=> PPi + Lipoyl-AMP (rxn07584, EC 2.7.7.63)